conserved hypothetical protein (PA5208)

Organism: Pseudomonas aeruginosa PAO1
Location: Cytoplasmic
General function: bacterial-type flagellum-dependent swarming motility, single-species biofilm formation